Kinetic measurements of one enzymatic reaction
Gaeumannomyces graminis: linoleate 11-lipoxygenase (EC 1.13.11.45).
  - forward direction; pH 7.3, 25 °C; kcat 19 s^-1, concentration(unknown compound) 2e-08 M, concentration(Linoleate) 0.00025 to 0.0005 M
Gaeumannomyces graminis: linoleate 11-lipoxygenase (EC 1.13.11.45), Q8X150. Source: Manganese lipoxygenase. Purification and characterization (PMID 9582345).
  - forward direction; cofactor Mn2+; pH 7, 25 °C; Km(Linoleate) 4.4e-06 M, Vmax 0.0001367 mol s^-1 g^-1, kcat 18.33 s^-1
  - forward direction; cofactor Mn2+; pH 7, 25 °C; Vmax 0.0001733 mol s^-1 g^-1, concentration(Linoleate) 0.00013 M, Km(O2) 3.1e-05 M, kcat 23.33 s^-1
  - forward direction; inhibited by N-(3-Phenoxycinnamyl)acetohydroxamic acid

Reaction: O2 + Linoleate <-> (9Z,11E)-(13R)-13-Hydroperoxyoctadeca-9,11-dienoate (SABIO-RK)